# Lipoxin A4
KEGG compound C06314
Also called: LXA4; 5S,6R,15S-Trihydroxy-7E,9E,11Z,13E-eicosatetraenoic acid; (7E,9E,11Z,13E)-(5S,6R,15S)-5,6,15-Trihydroxyicosa-7,9,11,13-tetraenoic acid

## Properties
- Formula: C20H32O5
- Exact mass: 352.2250
- Mol weight: 352.46

## Reactions
- 5,6-Epoxytetraene + H2O <=> Lipoxin A4 (R07031, EC 3.3.2.-)

## Pathways
- Arachidonic acid metabolism (map00590)
- Metabolic pathways (map01100)
- Neuroactive ligand-receptor interaction (map04080)
- Efferocytosis (map04148)
- Toxoplasmosis (map05145)

## Classification
- Lipids > FA  Fatty acyls > FA03 Eicosanoids > FA0304 Lipoxins

## Cross-references
- CAS: 89663-86-5
- PubChem: 8550
- ChEBI: 6498
- LIPIDMAPS: LMFA03040001
- NIKKAJI: J138.388D
